Acetylthiocholine
Cavia porcellus, Comparative Toxicogenomics Database, MeSH D000122

Interactions in context:
- ACHE protein results in increased hydrolysis of Acetylthiocholine (PMID 22407886)
